Organism: Glaciecola sp. HTCC2999
Source: RegPrecise 3
Regulator type: Transcription factor
Regulation mode: repressor
Size: 7 genes in 4 operons
Method: comparative genomics reconstruction; positions are relative to the first gene's start codon

Regulated operons:
- glgP. Site: AAATGCATACGAATTCAGTC at -122 (score 5.4). Genes: glgP (GHTCC_010100010210): Glycogen phosphorylase (EC 2.4.1.1).
- malQ-glgB-glgX. Site: TTTTGCAAACGTATTCAATA at -83 (score 6). Genes: malQ (GHTCC_010100004775): 4-alpha-glucanotransferase (amylomaltase) (EC 2.4.1.25); glgB (GHTCC_010100004780): 1,4-alpha-glucan (glycogen) branching enzyme, GH-13-type (EC 2.4.1.18); glgX (GHTCC_010100004785): Glycogen debranching enzyme (EC 3.2.1.-).
- cgt. Site: ATGTGAATACGTATGTAAAA at -79 (score 5.7). Genes: cgt (GHTCC_010100006907): Cyclomaltodextrin glucanotransferase EC=2.4.1.19.
- amyA-aglA. Site: ATATGAAATCGTATGCAGGG at -99 (score 4.8). Genes: amyA (GHTCC_010100005130): Alpha-amylase (EC 3.2.1.1); aglA (GHTCC_010100005135): Alpha-glucosidase (EC 3.2.1.20).

Regulon: MalR regulon
Biological process: Maltose utilization; Maltodextrin utilization
Effector: Maltose
Regulator family: LacI
Regulator locus tag: GHTCC_010100006902
Regulog: MalR - Alteromonadales
